Two working models explaining Sgg association with colorectal cancer (CRC)
Significance of Streptococcus gallolyticus subsp. gallolyticus Association With Colorectal Cancer. Ewa Pasquereau-Kotula, et al. Front Microbiol. 2018;9:614. PMC5891635, FIGURE 1

Two working models explaining Sgg association with colorectal cancer (CRC). (1) Sgg as a passenger bacterium: In pre-neoplastic epithelium, activation of the Wnt pathway leads to the downregulation of bile acids transporter Slc10A2 resulting in accumulation of bile acids- which in turn activates a specific “bacteriocin” enabling Sgg to kill related commensals (e.g., Enterococci). This local microbial imbalance can contribute to the development of CRC. (2) Sgg as a driver bacterium: High colonization of Sgg in pre-malignant epithelium can induce specific inflammatory responses (IL-1, COX-2, and IL-8) and increased cell proliferation associated with upregulation of β-catenin levels and its oncogenic downstream targets (c-Myc and cyclin D), thus accelerating transformation from pre-malignant to malignant epithelium.

Possible Homo sapiens genes, matched automatically to the figure's text: MT-CO2, CTNNB1, SLC10A2
